Candidate Homo sapiens genes, from OCR of the figure and alias matching: HMGA2, SIRT1, DNMT1, DNMT3B

Caption: ROS-dependent cellular senescence pathways in MSCs. Similar to other adult somatic cells, MSCs enter replicative senescence after a certain number of cell divisions. ROS are responsible for cellular senescence and cause a direct DNA damage. DNA damage triggers a specific DNA damage response (DDR). DDR activation leads to cell cycle arrest via activation of p53/p21 and/or p16/pRB pathway. In addition, MAPK pathway is required for the acquisition of senescence. P38 plays an important causative role in cellular senescence induced by oxidative stress. Furthermore, ROS regulate major epigenetic processes and can induce DNA methylation and histone acetylation. Understanding the mechanism of senescence of MSCs should provide more effective strategies in transplantation of MSCs into the recipients with age-related diseases inherently associated with increased levels of oxidative stress.
Paper: Reactive Oxygen Species in Mesenchymal Stem Cell Aging: Implication to Lung Diseases. Se-Ran Yang, et al. Oxid Med Cell Longev. 2015;2015:486263. PMC4529978, Figure 1
Pathway figure: ROS-dependent cellular senescence pathways in MSCs
